Pathway figure: The folates and the one-carbon cycle (1-CC)
Paper: A paternal effect of MTHFR SNPs on gametes and embryos should not be overlooked: case reports. Laetitia Jacquesson-Fournols, et al. J Assist Reprod Genet. 2019 Jul;36(7):1351-1353. PMC6642231, Fig. 1
Automatic matches of the figure's words to Homo sapiens gene names (unchecked): MTHFR, DHFR, CBS

Caption: The folates and the one-carbon cycle (1-CC). The synthetic folic acid enters the folates cycles after a 2-step modification by DHFR: dihydrofolate reductase. In MTHFR SNPs carriers, the capacity to form 5 MTHF drops down to 75% in 677TTs. 5MTHF is located downstream the MTHFR enzyme. Then, Hcy recycling is severely impaired. Note that the CBS pathway is allosterically activated by SAM (SAdenosyl Methionine): this pathway is of major importance for the synthesis of glutathione and Hypotaurine two regulators of oxidative stress
